NRDE2 (chromosome 14 open reading frame 102)
Signalling relations curated in SPIKE. Organism: Homo sapiens.

- Interacts with: RNPS1 (Y2H) [PMID 17145710, 17353931]